L-leucine biosynthesis in Aeromonas salmonicida (strain A449)

Class: Amino-acid biosynthesis

Sub-pathway: L-leucine from 3-methyl-2-oxobutanoate
Step 1 of 4: 2-isopropylmalate synthase, gene leuA (ASA_3409), UniProt A4SR62, EC 2.3.3.13
  3-methyl-2-oxobutanoate + acetyl-CoA + H2O = (2S)-2-isopropylmalate + CoA + H(+) [RHEA:21524]
  Cofactors: Mn(2+)
  Location: Cytoplasm
  Evidence for the pathway: by sequence model
Step 2 of 4: 3-isopropylmalate dehydratase large subunit, gene leuC (ASA_3411), UniProt A4SR64, EC 4.2.1.33
  (2R,3S)-3-isopropylmalate = (2S)-2-isopropylmalate [RHEA:32287]
  Cofactors: [4Fe-4S] cluster
  Function: Catalyzes the isomerization between 2-isopropylmalate and 3-isopropylmalate, via the formation of 2-isopropylmaleate.
  Evidence for the pathway: by sequence model
Step 2 of 4: 3-isopropylmalate dehydratase small subunit, gene leuD (ASA_3412), UniProt A4SR65, EC 4.2.1.33
  (2R,3S)-3-isopropylmalate = (2S)-2-isopropylmalate [RHEA:32287]
  Evidence for the pathway: by sequence model
